Reactive Oxygen Species via Redox Signaling to PI3K/AKT Pathway Contribute to the Malignant Growth of 4-Hydroxy Estradiol-Transformed Mammary Epithelial Cells
Reactive Oxygen Species via Redox Signaling to PI3K/AKT Pathway Contribute to the Malignant Growth of 4-Hydroxy Estradiol-Transformed Mammary Epithelial Cells. Victor O. Okoh, et al. PLoS One. 2013;8(2):e54206. PMC3578838, F14

. A scheme showing estrogen-induced ROS transduce signals to the nucleus for the activation of transcription factor NRF-1 to regulate their downstream target genes involved in cell transformation and cell cycle presumably through a redox-sensitive AKT pathway.
